cupric chloride
Cyprinus carpio, Comparative Toxicogenomics Database, MeSH C029892

Cupric chloride results in increased expression of mRNA:
- FGG, NPR2 (PMID 16835292)
